Upregulation of the MAPK signaling pathway in liver cirrhosis
Identification of Key Gene Related to Matrisome in HBV-Associated Liver Cirrhosis via Bioinformatics Analysis. Ram Prasad Chaulagain, et al. Int J Hepatol. 2025;2025(NA). PMC12401599, F5

(a) Upregulation of the MAPK signaling pathway in liver cirrhosis. KEGG pathway map showing significantly upregulated genes (in red) in the MAPK signaling cascade in cirrhotic liver tissue. Red intensity indicates the degree of upregulation. Key genes involved in the JNK and ERK branches were activated, suggesting roles in inflammation, apoptosis, and cell cycle regulation during liver cirrhosis progression. (b) Downregulation of the MAPK signaling pathway in liver cirrhosis. KEGG pathway map showing significantly downregulated genes (highlighted in green) in the MAPK signaling pathway in cirrhotic liver tissue. The reduction in expression across multiple components—including upstream receptors (e.g., TNFR, IL1R), MAPKKKs (e.g., MAP3K1, MAP3K5), and transcription factors (e.g., ATF2, c-Fos)—indicates suppression of inflammatory and proliferative signals. This suggests impaired regulation of key cellular processes such as stress response, apoptosis, and cell differentiation in cirrhosis. (c) Upregulation of the ERBB signaling pathway in HCC. This schematic depicts the ERBB signaling cascade with components upregulated in HCC highlighted. Genes and proteins are color-coded according to their expression levels, with a gradient from white (no change) to dark red (maximum upregulation), as indicated by the parameter change scale (0.0–1.0) in the top right. Red-colored nodes represent genes or proteins that are significantly upregulated in HCC. Solid arrows indicate direct activations, dashed arrows denote indirect interactions, and “+p” marks phosphorylation events. Key downstream pathways include MAPK, PI3K-Akt, JNK, and calcium signaling, all contributing to oncogenic processes such as proliferation, survival, angiogenesis, and invasion. (d) Upregulation of the PI3K-AKT signaling pathway in HCC. This diagram illustrates components of the PI3K-AKT signaling pathway with expression changes observed in HCC. Genes and proteins upregulated in HCC are marked by red boxes, with color intensity reflecting the degree of upregulation based on transcriptomic data. The accompanying scale bar (0.0–1.0) indicates relative expression changes, from no change (white) to maximum upregulation (dark red). Signaling flow is represented by solid arrows (direct activation) and dashed arrows (indirect or multi-step interactions), while phosphorylation events are indicated by “+p.” Central to this pathway is AKT, which integrates upstream signals from growth factors (GF), RTKs, integrins, and chemokine receptors, and propagates downstream signals influencing key cellular processes such as survival, proliferation, metabolism, protein synthesis, and apoptosis. Several downstream branches—including the mTOR, MAPK, and FoxO signaling pathways—are shown mediating diverse oncogenic effects

Text mining of the figure suggests these Homo sapiens genes: MAX, DAXX, CD14, TAB2, EGF, AR, ERBB2, SHE, JUN, GRB2, BED, NRG4
